# KMT5C (lysine methyltransferase 5C)

Organism: Homo sapiens
Source: CollecTRI2
Regulator class: candidate transcription cofactor
Content: signed links from curated resources and from text mining of abstracts (ExTRI2); counts in brackets are statements of an increase or a decrease

Activated targets (2):
- SP7 (Sp7 transcription factor): ExTRI2; PMID 27862226
- ALPL (alkaline phosphatase, biomineralization associated): ExTRI2; PMID 27862226

Repressed targets (9):
- HBE1 (hemoglobin subunit epsilon 1): ExTRI2; PMID 28154185
- CCN2 (cellular communication network factor 2): ExTRI2; PMID 30792382
- HOXC8 (homeobox C8): ExTRI2; PMID 34169237
- EGR1 (early growth response 1): ExTRI2; PMID 30792382
- SLTM (SAFB like transcription modulator): ExTRI2 (0 up, 2 down); PMID 35404406
- PPARG (peroxisome proliferator activated receptor gamma): ExTRI2; PMID 31001581
- TP53 (tumor protein p53): ExTRI2; PMID 32839323
- HOXC6 (homeobox C6): ExTRI2; PMID 34169237
- DHRS2 (dehydrogenase/reductase 2): ExTRI2; PMID 37119764

Targets with no sign in the literature, given a negative sign by the database's default rules (1):
- SOD2 (superoxide dismutase 2): ExTRI2; PMID 21357467
